MNXR182092: phosphatidylserine decarboxylase

Reaction: CO2 + 1,2-dioctadecanoyl-sn-glycero-3-phosphoethanolamine = 1,2-distearoyl-sn-glycero-3-phosphoserine
Mass and charge balanced.
Compounds:
- CO2 (MNXM13; chebi:16526), CO2, charge 0, SMILES O=C=O
- 1,2-dioctadecanoyl-sn-glycero-3-phosphoethanolamine (MNXM733921; chebi:39934), C41H82NO8P, charge 0, SMILES CCCCCCCCCCCCCCCCCC(=O)OC[C@H](COP(=O)([O-])OCC[NH3+])OC(=O)CCCCCCCCCCCCCCCCC
- 1,2-distearoyl-sn-glycero-3-phosphoserine (MNXM740001; chebi:84519), C42H82NO10P, charge 0, SMILES CCCCCCCCCCCCCCCCCC(=O)OC[C@H](COP(=O)(O)OC[C@H](N)C(=O)O)OC(=O)CCCCCCCCCCCCCCCCC
EC numbers: 4.1.1.65 (phosphatidylserine decarboxylase)

The same reaction in each source database:
- ModelSEED rxn36958 (phosphatidylserine decarboxylase; PHOSPHASERDECARB-RXN.c.metaexp.CPD-12816_CPD-12818; PS decarboxylase; phosphatidyl-L-serine carboxy-lyase; phosphatidyl-L-serine carboxy-lyase (phosphatidylethanolamine-forming)): H+ + phosphatidylserine (dioctadecanoyl, n-C18:0) = CO2 + phosphatidylethanolamine (dioctadecanoyl, n-C18:0)
- ModelSEED rxn36981 (phosphatidylserine decarboxylase; PHOSPHASERDECARB-RXN.m.metaexp.CPD-12816_CPD-12818; PS decarboxylase; phosphatidyl-L-serine carboxy-lyase; phosphatidyl-L-serine carboxy-lyase (phosphatidylethanolamine-forming)): H+ + phosphatidylserine (dioctadecanoyl, n-C18:0) = CO2 + phosphatidylethanolamine (dioctadecanoyl, n-C18:0)
